CNDP1 (Homo sapiens): relations recorded in Comparative Toxicogenomics Database
Pathway Commons computed the links between genes from records about chemicals. Many just mean that two genes share a chemical or a treatment in the cited papers.

CNDP1 is affected by 4,4'-sulfonyldiphenol [PMID 31601247]; CGP 52608 [PMID 28238834]; Resveratrol [PMID 23557933]; aflatoxin B1 [PMID 25378103, 27153756, 30157460, 33354967]; all-trans-retinoic acid [PMID 23830798]; benzo[e]pyrene [PMID 30157460]; cyclosporin A [PMID 27989131]; disodium selenite [PMID 18175754]; methapyrilene [PMID 30157460]; paracetamol [PMID 21420995, 33387578]; silicon dioxide [PMID 23806026]; valproic acid [PMID 29154799].
CNDP1 is in a complex with RORA.